RB tumor suppressor: a gatekeeper to hormone independence in prostate cancer?
The RB tumor suppressor: a gatekeeper to hormone independence in prostate cancer?. Kay F. Macleod. J Clin Invest. 2010 Dec 1;120(12):4179-4182. PMC2993607, Figure 1

Different components of the RB pathway are deregulated in human cancers, with the overall effect of derepressing E2F transcription factors that promote cell cycle progression or programmed cell death. When cell death pathways are inactivated, as is the case in most cancers, activation of E2Fs drives proliferation through induction of target genes such as cyclin E, CDC6, and CDK1. Loss of the RB1 tumor suppressor is prevalent in osteosarcoma and small-cell lung carcinoma (SCLC) in addition to its defining loss in human retinoblastoma, but it was initially confounding that its loss was not more commonly detected. However, with the discovery that p16/INK4A functions as an upstream inhibitor of CDK4 and CDK6 and thus as an activator of RB, and that loss of the p16/INK4A locus occurred in many of the cancers where RB1 loss was not detected, Weinberg and others proposed that functional inactivation of RB could be achieved in different tumors through targeting different components of the RB pathway (). Thus, loss of p16/INK4A in melanoma, translocation of cyclin D1 in mantle cell lymphoma, or, indeed, overexpression of BMI-1 in medulloblastoma has been proposed to have similar functional readout to RB loss in terms of E2F activity and cellular proliferation. Ampk-α2, α2 subunit of AMPK; Apaf-1, apoptosis protease activating factor–1; E2A-Pbx1, the translocation product of fusion of the E2A gene to the Pbx1 gene; Emi-1, early mitotic inhibitor 1; FoxO TFs, forkhead box O subclass of transcription factors; Tk, thymidine kinase; pol α, DNA polymerase-α.

Candidate Homo sapiens genes, from OCR of the figure and alias matching: MYC, CTNNB1, CDC6, CDK1, CDK6, CDK4, BMI1
